methyllycaconitine
Bos taurus, Comparative Toxicogenomics Database, MeSH C054634

Interactions in context:
- methyllycaconitine inhibits the reaction [epibatidine binds to [CHRNA3 protein binds to CHRNB4 protein]] (PMID 12770692)
